Reaction: hydrogencarbonate [side 1] + 2,4-dinitrophenyl-S-glutathione [side 1] + prostaglandin B1 [side 2] = hydrogencarbonate [side 2] + 2,4-dinitrophenyl-S-glutathione [side 2] + prostaglandin B1 [side 1]
Mass and charge balanced. Transport between compartments.

The same reaction in each source database:
- BiGG: Bicarbonate [extracellular] + S-glutathionyl-2-4-dinitrobenzene [extracellular] + Prostaglandin-b1 [cytosol] = Bicarbonate [cytosol] + S-glutathionyl-2-4-dinitrobenzene [cytosol] + Prostaglandin-b1 [extracellular]
- VMH: Bicarbonate [cytosol] + 1-(S-Glutathionyl)-2,4-Dinitrobenzene [cytosol] + prostaglandin-b1 [extracellular] => Bicarbonate [extracellular] + 1-(S-Glutathionyl)-2,4-Dinitrobenzene [extracellular] + prostaglandin-b1 [cytosol]

Names: Resistance-Nodulation-Cell Division (RND)
EC numbers: 2.A.60.1.5
Source identifiers: BiGG r2264, VMH r2264
MetaNetX MNXR106161
